Pathway: 7,8-dihydroneopterin triphosphate biosynthesis
Organism: Escherichia coli (strain K12)

Class: Cofactor biosynthesis

Sub-pathway: 7,8-dihydroneopterin triphosphate from GTP
Step 1 of 1: GTP cyclohydrolase 1, gene folE (b2153), UniProt P0A6T5, EC 3.5.4.16
  GTP + H2O = 7,8-dihydroneopterin 3'-triphosphate + formate + H(+) [RHEA:17473]
  Regulation: Allosteric enzyme. Activity is modulated by K(+), divalent cations, UTP, and tetrahydrobiopterin. Tetrahydrobiopterin is an inhibitor of this enzyme.
